Category: growth factor
Organism: Homo sapiens
Source: ICELLNET, functional category of intercellular communication
Parent category: ligand

Members (68):
- ANG, ANGPT1, ANGPT2, ANGPT4, AREG, ARTN, BTC, DCN, EFEMP1, EFNA1, EFNA2, EFNA3, EFNA4, EFNA5, EFNB1, EFNB2, EFNB3, EGF, EPGN, EPO, EREG, FGF1, FGF10, FGF16, FGF17, FGF18, FGF19, FGF2, FGF20, FGF21, FGF22, FGF23, FGF3, FGF4, FGF5, FGF6, FGF7, FGF8, FGF9, GDNF, GREM1, HBEGF, HGF, IGF1, IGF2, IGFBP7, IGFBPL1, IL1RAPL2, INS, L1CAM
- LEP, MIF, MST1, NRG1, NRG2, NRG3, NRG4, NRTN, PGF, PSPN, SDC2, TGFA, TGFBR3, VEGFA, VEGFB, VEGFC, VEGFD, WFIKKN2